# NarP regulon

Organism: Edwardsiella tarda EIB202
Source: RegPrecise 3
Regulator type: Transcription factor
Regulation mode: activator (repressor)
Size: 29 genes in 6 operons
Method: comparative genomics reconstruction; positions are relative to the first gene's start codon

Regulated operons:
- narQ-narP. Site: TTCCTCTTTTGGGTTA at -169 (score 4.1). Genes: narQ (ETAE_1112): Nitrate/nitrite sensor kinase NarQ (EC 2.7.3.-); narP (ETAE_1111): Nitrate/nitrite response regulator protein NarP, LuxR family.
- ccmA-ccmB-ccmC-ccmD-ccmE-ccmF-ccmG-ccmH-ccmH. Site: TACCCCGAATGAGTTA at -64 (score 4.4). Genes: ccmA (ETAE_2461): ABC transporter involved in cytochrome c biogenesis, ATPase component CcmA; ccmB (ETAE_2460): ABC transporter involved in cytochrome c biogenesis, CcmB subunit; ccmC (ETAE_2459): Cytochrome c-type biogenesis protein CcmC, putative heme lyase for CcmE; ccmD (ETAE_2458): Cytochrome c-type biogenesis protein CcmD, interacts with CcmCE; ccmE (ETAE_2457): Cytochrome c-type biogenesis protein CcmE, heme chaperone; ccmF (ETAE_2456): Cytochrome c heme lyase, subunit CcmF; ccmG (ETAE_2455): Cytochrome c-type biogenesis protein CcmG/DsbE, thiol:disulfide oxidoreductase; ccmH (ETAE_2454): Cytochrome c heme lyase, subunit CcmH; ccmH (ETAE_2453): Cytochrome c heme lyase, subunit CcmH.
- napF-napD-napA-napG-napH-napB-napC. Site: TAACCCAAAAGAGGAA at -156 (score 3.9). Genes: napF (ETAE_1114): Periplasmic nitrate reductase, ferredoxin-type protein NapF; napD (ETAE_1115): Periplasmic nitrate reductase component NapD; napA (ETAE_1116): Periplasmic nitrate reductase precursor (EC 1.7.99.4); napG (ETAE_1117): Periplasmic nitrate reductase, ferredoxin-type protein NapG; napH (ETAE_1118): Periplasmic nitrate reductase, polyferredoxin NapH; napB (ETAE_1119): Nitrate reductase cytochrome c550-type subunit; napC (ETAE_1120): Cytochrome c-type protein NapC.
- ompW. Site: TCACTCAATATGGTTA at -52 (score 3.7). Genes: ompW (ETAE_1528): Outer membrane protein W precursor.
- adhE. Site: TACCCAAGAATGAGTA at -239 (score 4.4). Genes: adhE (ETAE_1508): Alcohol dehydrogenase (EC 1.1.1.1); Acetaldehyde dehydrogenase (EC 1.2.1.10).
- atpI-atpB-atpE-atpF-atpH-atpA-atpG-atpD-atpC. Site: TACCTCCTGGGGGGTA at -156 (score 4.4). Genes: atpI (ETAE_3526): ATP synthase maturation; atpB (ETAE_3527): ATP synthase, F0 complex, A chain (EC 3.6.3.14); atpE (ETAE_3528): ATP synthase, F0 complex, C chain (EC 3.6.3.14); atpF (ETAE_3529): ATP synthase, F0 complex, B chain (EC 3.6.3.14); atpH (ETAE_3530): ATP synthase, F1 complex, delta chain (EC 3.6.3.14); atpA (ETAE_3531): ATP synthase, F1 complex, alpha chain (EC 3.6.3.14); atpG (ETAE_3532): ATP synthase, F1 complex, gamma chain (EC 3.6.3.14); atpD (ETAE_3533): ATP synthase, F1 complex, beta chain (EC 3.6.3.14); atpC (ETAE_3534): ATP synthase, F1 complex, epsilon chain (EC 3.6.3.14).

Biological process: Nitrate and nitrite respiration
Effector: Nitrate; Nitrite
Regulator family: LuxR
Regulator locus tag: ETAE_1111
Regulog: NarP - Enterobacteriales
